dehydroabietadienol (cpd25397) in ModelSEED biochemistry

formula C20H30O, charge 0, mass 286.0; SMILES CC(C)c1ccc2c(c1)CCC1[C@](C)(CO)CCC[C@]21C; InChIKey WSKGRAGZAQRSED-NRRUETGQSA-N

MetaCyc CPD-8722

Formed in:
- NADPH + O2 + H+ + dehydroabietadiene => H2O + NADP + dehydroabietadienol (rxn24987, EC 1.14.13.-)
- NADPH + eicosanal => NADP + 11 H+ + dehydroabietadienol (rxn36157, EC 1.1.1.71)
- NADH + eicosanal => NAD + 11 H+ + dehydroabietadienol (rxn36158, EC 1.1.1.71)
- NADPH + Abietal => NADP + H+ + dehydroabietadienol (rxn36242, EC 1.1.1.71)
- NADH + Abietal => NAD + H+ + dehydroabietadienol (rxn36243, EC 1.1.1.71)
- NADPH + levopimaradienal => NADP + H+ + dehydroabietadienol (rxn36260, EC 1.1.1.71)
- NADH + levopimaradienal => NAD + H+ + dehydroabietadienol (rxn36261, EC 1.1.1.71)
- NADPH + neoabietadienal => NADP + H+ + dehydroabietadienol (rxn36274, EC 1.1.1.71)
- NADH + neoabietadienal => NAD + H+ + dehydroabietadienol (rxn36275, EC 1.1.1.71)
- NADPH + Palustradienal => NADP + H+ + dehydroabietadienol (rxn36284, EC 1.1.1.71)
- NADH + Palustradienal => NAD + H+ + dehydroabietadienol (rxn36285, EC 1.1.1.71)
- NADPH + Isopimaradienal => NADP + H+ + dehydroabietadienol (rxn36290, EC 1.1.1.71)
- NADH + Isopimaradienal => NAD + H+ + dehydroabietadienol (rxn36291, EC 1.1.1.71)
Consumed in:
- NADPH + O2 + H+ + dehydroabietadienol => H2O + NADP + dehydroabietadiene-diol (rxn24988, EC 1.14.13.-)
- NADP + dehydroabietadienol <=> NADPH + H+ + dehydroabietadienal (rxn36288, EC 1.1.1.71)
- NAD + dehydroabietadienol <=> NADH + H+ + dehydroabietadienal (rxn36289, EC 1.1.1.71)
- 2 O2 + 2 Reduced flavin + dehydroabietadienol <=> 3 H2O + 3 H+ + Dehydroabietate + 2 Flavin (rxn46377)
- O2 + Reduced flavin + dehydroabietadienol <=> H2O + H+ + Flavin + dehydroabietadiene-diol (rxn47151)